3-carboxymethyl-3-hydroxy-acyl-[ACP] synthase
Rhea reaction RHEA:78795

Enzyme classification: EC 2.3.3.22, 3-carboxymethyl-3-hydroxy-acyl-[ACP] synthase
Equation: a 3-oxoacyl-[ACP] + acetyl-[ACP] + H2O = a 3-carboxymethyl-3-hydroxy-acyl-[ACP] + holo-[ACP] + H(+)
Left side:
- a 3-oxoacyl-[ACP]: GENERIC:9916; reactive part O-(S-3-oxoacylpantetheine-4'-phosphoryl)-L-serine residue (CHEBI:78776)
- acetyl-[ACP]: GENERIC:9621; reactive part O-(S-acetylpantetheine-4'-phosphoryl)-L-serine residue (CHEBI:78446)
- H2O [water]: CHEBI:15377; formula H2O, charge 0; SMILES O
Right side:
- a 3-carboxymethyl-3-hydroxy-acyl-[ACP]: GENERIC:19144; reactive part O-(S-3-carboxymethyl-3-hydroxyacylpantetheine-4'-phosphoryl)-L-serine residue (CHEBI:228215)
- holo-[ACP]: GENERIC:9685; reactive part O-(pantetheine-4'-phosphoryl)-L-serine residue (CHEBI:64479)
- H(+) [hydron]: CHEBI:15378; formula H, charge 1; SMILES [H+]
Reaction SMILES (left to right): *N[C@@H](COP(=O)([O-])OCC(C)(C)[C@@H](O)C(=O)NCCC(=O)NCCSC(=O)CC(*)=O)C(*)=O.*N[C@@H](COP(=O)([O-])OCC(C)(C)[C@@H](O)C(=O)NCCC(=O)NCCSC(C)=O)C(*)=O.[H]O[H]>>*N[C@@H](COP(=O)([O-])OCC(C)(C)[C@@H](O)C(=O)NCCC(=O)NCCSC(=O)CC(*)(O)CC(=O)[O-])C(*)=O.*N[C@@H](COP(=O)([O-])OCC(C)(C)[C@@H](O)C(=O)NCCC(=O)NCCS)C(*)=O.[H+]
Status: approved, chemically balanced.
Cross-references: MetaCyc RXN-23771; KEGG R13237
General form of 1 reaction(s):
- 3-oxobutanoyl-[ACP] + acetyl-[ACP] + H2O = (3S)-hydroxy-3-methylglutaryl-[ACP] + holo-[ACP] + H(+) (RHEA:52936)

Literature: PMID:27573844, PMID:21035732
